# Carbonyl sulfide
KEGG compound C07331

## Properties
- Formula: COS
- Exact mass: 59.9670
- Mol weight: 60.08

## Reactions
- Thiocyanate + 2 H2O <=> Carbonyl sulfide + Ammonia + HO- (R05780, EC 3.5.5.8)
- Carbon disulfide + H2O <=> Carbonyl sulfide + Hydrogen sulfide (R10534, EC 3.13.1.5)
- Carbonyl sulfide + H2O <=> CO2 + Hydrogen sulfide (R10535, EC 3.13.1.5, 3.13.1.7)

## Cross-references
- CAS: 463-58-1
- PubChem: 9539
- ChEBI: 16573
- J-GLOBAL: J2.591G
